Automatic matches of the figure's words to Homo sapiens gene names (unchecked): PRRT2, PRKCA, PRKCB, PRKCD, PRKCE, PRKCG, PRKCH, PRKCI, PRKCQ, PRKCZ, PRKD3, MALT1, CARD11, CRTC1, RPS6KB1, EIF4EBP1

Caption: Our data suggest that Carma1 and MALT1 participate in the TCR-dependent activation of mTOR downstream of PKC. The other CBM component, Bcl10, seems to be dispensable for this pathway, although it is possible that another protein substitutes for Bcl10 in mediating an association between Carma1 and MALT1 (indicated by the oval with a question mark). See the Discussion for more details.
Paper: A Carma1/MALT1-dependent, Bcl10-independent, pathway regulates antigen receptor-mediated mTOR signaling in T cells. Kristia S. Hamilton, et al. Sci Signal. ;7(329):ra55-ra55. PMC4405131, F8
Pathway figure: Carma1/MALT1-dependent, Bcl10-independent, pathway regulates antigen receptor-mediated mTOR signaling in T cells
